Caption: Role of 6-phosphofructo-2-kinase (PFK-2)/fructose 1,6-bisphosphatase (FBPase)-2 in the balance between glycolytic flux and redox regulation. Glucose-6-phosphate fulfills glycolysis, glycogen synthesis and pentose phosphate pathways. The scheme shows how the PFK-2 or the FBPase-2 activity could be crucial in controlling the balance between glycolytic flux and redox regulation by the pentose phosphate pathway for nicotinamide adenine dinucleotide phosphate (NADPH) production. Enzymes: phosphofructokinase (PFK-1), phosphofructokinase 2/fructose 2,6-bisphosphatase (PFK-2/FBPase-2), TIGAR (FBPase-2 activity). Fructose 2,6-bisphosphate is an activator of PFK-1 and inhibitor of FBPase.
Paper: Balancing glycolytic flux: the role of 6-phosphofructo-2-kinase/fructose 2,6-bisphosphatases in cancer metabolism. Susana Ros, et al. Cancer Metab. 2013;1:8-8. PMC4178209, F4
Pathway figure: Role of 6-phosphofructo-2-kinase (PFK-2)/fructose 1,6-bisphosphatase (FBPase)-2 in the balance between glycolytic flux and redox regulation
